Roxithromycin (PW125948)

Organism: Homo sapiens
Category: Drug Action

Description
Roxithromycin is an oral antibiotic drug used for the treatment of bacterial infections including respiratory tract infections, skin infections and urinary infections. It is a semi-synthetic macrolide antibiotic very similar structurally and pharmacologically to erythromycin, claithromycin and azithromycin. Roxithromycin is partially metabolized in the liver into 3 metabolites descladinose roxithromycin, N-mono and N-di-demethyl roxithromycin . Roxithromycin then penetrates the bacterial cell wall and act synergistically to inhibit protein synthesis. This compound acts on the 50S subunit of the bacterial ribosome inhibiting the translocation of the aminoacyl transfer-RNA, preventing the addition of the next amino acid to the growing polypeptide chain. As a result, protein synthesis is inhibited, preventing bacterial growth and this may even kill the bacteria. Some adverse side effects of Roxithromycin is gastrointestinal problems such as diarrhea, nausea, abdominal pain and vomiting. In some rare instances one can also experience headaches, rashes, alteration of taste and smell as well as some abnormalities with liver function.

Compounds and other labels in the diagram
Amino acid; Protein; Roxithromycin

References
PMID 7782115